# DYRK3 (dual specificity tyrosine phosphorylation regulated kinase 3)

Organism: Homo sapiens
Source: PhosphoSitePlus kinase-substrate dataset
Notation: residue and position, then seven residues on each side, with modifiable residues in lower case

Substrates (4):
- NCOA3 (nuclear receptor coactivator 3): S1330 PAFGRVSsPPNAMMS in DUF1518 (in vivo and in vitro)
- AKT1S1 (AKT1 substrate 1): T246 LPRPRLNtsDFQkLK in PRAS (in vivo and in vitro)
- CREB1 (cAMP responsive element binding protein 1): S119 EILsRRPsyRkILND in pKID (in vivo, mouse kinase)
- H3-3A (H3.3 histone A): T45 PHryrPGtVALrEIR in Histone (in vitro)
